Enzyme: MCK1
Organism: Saccharomyces cerevisiae
Source: iPTMnet
Note: the organism is that of the substrates

Substrates (phosphorylation sites) (23):
- RCN1 (Rcn1p): S113 (PhosphoGRID); PMID 14701880, 19273587, 19779198, 21126336
- EIS1 (Eis1p): S130 (PhosphoGRID); S133 (PhosphoGRID); PMID 17287358, 17761666, 18407956, 19684113, 19779198, 19795423, 19823750, 20702584, 21126336, 21177495
- NUP2 (nucleoporin NUP2): S17 (PhosphoGRID); S20 (PhosphoGRID); PMID 11875433, 15972895, 17287358, 17330950, 18407956, 19684113, 19779198, 19795423, 19823750, 20702584, 21177495
- GCS1 (GTPase-activating protein GCS1): T151 (PhosphoGRID); PMID 17330950, 19684113, 19779198, 21177495
- BCY1 (cAMP-dependent protein kinase regulatory subunit BCY1): S70 (PhosphoGRID); PMID 19779198, 20702584, 21177495
- HSP12 (lipid-binding protein HSP12): S87 (PhosphoGRID); PMID 17563356, 18407956, 21177495
- DED1 (DEAD-box ATP-dependent RNA helicase DED1): S535 (PhosphoGRID); S539 (PhosphoGRID); S541 (PhosphoGRID); S543 (PhosphoGRID); PMID 17287358, 17330950, 18407956, 19684113, 19779198, 20702584, 21126336, 21177495, 17563356
- DCS2 (5'-(N(7)-methyl 5'-triphosphoguanosine)-(mRNA) diphosphatase): T64 (PhosphoGRID); PMID 17563356, 19779198, 20702584, 21177495
- ELO2 (fatty acid elongase ELO2): S336 (PhosphoGRID); S338 (PhosphoGRID); T334 (PhosphoGRID); PMID 11875433, 17287358, 17330950, 17563356, 18407956, 19684113, 19779198, 20702584, 21126336, 21177495
- MCK1 (serine/threonine/tyrosine protein kinase MCK1): Y199 (PhosphoGRID); PMID 11877433, 17330950, 18407956, 19684113, 19779198, 20702584, 21177495
- HBT1 (Hbt1p): S303 (PhosphoGRID); S857 (PhosphoGRID); S956 (PhosphoGRID); S959 (PhosphoGRID); T997 (PhosphoGRID); Y987 (PhosphoGRID); PMID 17563356, 19779198, 20702584, 21177495, 18407956, 19795423, 19823750, 11875433, 17287358
- TSL1 (trehalose 6-phosphate synthase/phosphatase complex subunit): S155 (PhosphoGRID); S157 (PhosphoGRID); S79 (PhosphoGRID); PMID 19779198, 21177495, 17563356, 18407956
- YNR014W (uncharacterized protein): S154 (PhosphoGRID); S185 (PhosphoGRID); PMID 21177495
- HAL5 (protein kinase HAL5): S229 (PhosphoGRID); S233 (PhosphoGRID); PMID 21177495, 19779198, 20702584
- UBR1 (E3 ubiquitin-protein ligase UBR1): Y277 (RLIMS-P); PMID 19033468
- UME6 (DNA-binding transcriptional regulator UME6): S107 (PhosphoGRID); T103 (PhosphoGRID); T99 (PhosphoGRID); PMID 10891485, 19779198, 21177495, 9372955
- MAM3 (Mam3p): S522 (PhosphoGRID); S523 (PhosphoGRID); S527 (PhosphoGRID); T519 (PhosphoGRID); PMID 19779198, 21177495, 17287358, 19795423, 19823750
- CIC1 (Cic1p): S10 (PhosphoGRID); S17 (PhosphoGRID); S5 (PhosphoGRID); S7 (PhosphoGRID); T11 (PhosphoGRID); PMID 17563356, 21177495, 19795423, 19823750, 11875433, 18407956
- GSY2 (glycogen (starch) synthase GSY2): S651 (PhosphoGRID); PMID 11875433, 15665377, 17330950, 17563356, 18407956, 19684113, 19779198, 20489023, 20702584, 21126336, 21177495, 8226915 and 1 more
- EAP1 (Eap1p): S387 (PhosphoGRID); PMID 21177495
- GSY1 (glycogen (starch) synthase GSY1): S651 (PhosphoGRID); S655 (PhosphoGRID); PMID 11875433, 15665377, 17287358, 17330950, 17563356, 18407956, 19684113, 19779198, 19795423, 19823750, 20702584, 21126336 and 1 more
- YGR054W (translation initiation factor 2A): S560 (PhosphoGRID); S561 (PhosphoGRID); S564 (PhosphoGRID); T563 (PhosphoGRID); T568 (PhosphoGRID); PMID 17563356, 18407956, 19779198, 20702584, 21126336, 21177495, 17330950, 19684113, 19795423, 19823750
- RPC53 (DNA-directed RNA polymerase III subunit C53): S224 (PhosphoGRID); T228 (PhosphoGRID); T232 (PhosphoGRID); PMID 17287358, 17330950, 17563356, 19684113, 19779198, 19795423, 19823750, 20702584, 21177495, 15665377
